Reaction: NADP+ + 2-Deoxy-6-phospho-D-gluconate <-> H+ + NADPH + CO2 + 2-Deoxy-D-ribulose 5-phosphate (SABIO-RK)

Homo sapiens: phosphogluconate dehydrogenase (decarboxylating) (EC 1.1.1.44).
  NADP+ + 2-Deoxy-6-phospho-D-gluconate => 2-Deoxy-D-ribulose 5-phosphate + NADPH + CO2 + H+; pH 7.5, 22 °C; concentration(2-Deoxy-6-phospho-D-gluconate) 1e-05 to 0.0001 M, kcat 0.28 ± 0.015 s^-1, kcat/Km(2-Deoxy-6-phospho-D-gluconate) 3400 M^-1 s^-1, concentration(NADP+) 0.001 M, Km(2-Deoxy-6-phospho-D-gluconate) 8.2e-05 ± 7e-06 M
Trypanosoma brucei: phosphogluconate dehydrogenase (decarboxylating) (EC 1.1.1.44).
  NADP+ + 2-Deoxy-6-phospho-D-gluconate => NADPH + CO2 + H+ + 2-Deoxy-D-ribulose 5-phosphate; recombinant; pH 7.5, 22 °C; concentration(NADP+) 0.001 M, kcat/Km(2-Deoxy-6-phospho-D-gluconate) 3e+04 M^-1 s^-1, Km(2-Deoxy-6-phospho-D-gluconate) 9.6e-06 ± 6e-07 M, kcat 0.29 ± 0.01 s^-1, concentration(2-Deoxy-6-phospho-D-gluconate) 1e-05 to 0.0001 M